MNXR105219: Omega hydroxy dodecanoate (n-C12:0) exchange

Reaction: 12-hydroxydodecanoate [side 1] = 12-hydroxydodecanoate [side 2]
Mass and charge balanced. Transport between compartments.

The same reaction in each source database:
- BiGG EX_whddca_e (Omega hydroxy dodecanoate (n-C12:0) exchange): Omega hydroxy dodecanoate (n-C12:0) [model boundary] = Omega hydroxy dodecanoate (n-C12:0) [extracellular]
- BiGG WHDDCAte (Xenobiotic transport): Omega hydroxy dodecanoate (n-C12:0) [cytosol] = Omega hydroxy dodecanoate (n-C12:0) [extracellular]
- VMH WHDDCAte: omega hydroxy dodecanoate (n-C12:0) [extracellular] => omega hydroxy dodecanoate (n-C12:0) [cytosol]
